Organism: Homo sapiens
Category: Metabolite Pathway / Metabolic

## Summary
Histidine, an amino acid, plays an important role in the creation of proteins. It is unique as an amino acid as it is needed for nucleotide formation. The biosynthesis of histidine in adults begins with the condensation of ATP and PRPP (phosphoribosyl pyrophosphate) to form n-5-phosphoribosyl 1-pyrophosphate (phosphoribosyl-ATP). It is also worth noting that PRPP is the beginning compound for purine and pyrimidine creation. Subsequent histidine biosynthetic steps (from phosphoribosyl-ATP onwards) are likely to occur in the intestinal microflora. Elimination of the phosphate and the opening of the ring in phosphoribosyl-ATP forms phosphoribosyl-forminino-5-aminoimidazole-4-carboxamide ribonucleotide(phosphoribosyl-forminino-AICAR-phosphate). This is subsequently converted to 5-phosphoribulosyl-forminino-5-aminoimidazole-4-carboxamide ribonucleotide. Cleavage of this compound creates imidazole glycerol phosphate and AICAR (aminoimidazolecarboxamide ribonucleotide) with glutamine being involved as an amino group donor. AICAR is used again through the purine pathway while the imidazole glycerol phosphate is converted to imidazole acetal phosphate. Transamination yields histidinol phosphate which is then turned into histidinol, and then, finally, to histidine. L-histidine is catalyzed by histidine ammonia-lyase into urocanic acid. This acid is then converted to 4-imidazolone-5-propionic acid by urocanate hydratase. 4-imidazolone-5-propionic acid is then converted to formiminoglutamic acid, using the enzyme probable imidazolonepropionase. One last reaction occurs to allow for glutamate metabolism, as formiminoglutamic acid is converted to l-glutamic acid through the use of formimidoyltransferase-cyclodeaminase. Histidine is also a precursor for carnosine biosynthesis(via carnosine synthase), with beta-alanine being the rate limiting precursor. Anserine can be synthesized either from carnosine via carnosine N-methyltransferase or from 1-methylhistidine via carnosine synthase. Inversely, cytosolic non-specific dipeptidase catalyzes the synthesis of 1-methylhistidine from anserine. Histidine is found in meat, seeds, nuts and whole grains. It is a very important amino acid in keeping a pH of 7 in the body, as it acts as a shuttle for protons to maintain a balance of acids and bases in the blood and different tissues.

## Steps
1. 4-Imidazolone-5-propionic acid <=> Water + Urocanic acid; catalyst: Urocanate hydratase (UROC1); EC 4.2.1.49; in Cytoplasm
2. Water + 4-Imidazolone-5-propionic acid => Formiminoglutamic acid; catalyst: Probable imidazolonepropionase (AMDHD1); EC 3.5.2.7; in Cytoplasm
3. Formiminoglutamic acid + Tetrahydrofolic acid <=> L-Glutamic acid + 5-Formiminotetrahydrofolic acid; catalyst: Formimidoyltransferase-cyclodeaminase (FTCD); in Cytoplasm
4. Oxygen + Water + 1-Methylhistamine => Hydrogen peroxide + Methylimidazole acetaldehyde + Ammonia; catalyst: Amine oxidase [flavin-containing] A (MAOA); EC 1.4.3.4; in Cytoplasm
5. Water + Methylimidazole acetaldehyde + NADP => Hydrogen Ion + Methylimidazoleacetic acid + NADPH; catalyst: Aldehyde dehydrogenase, dimeric NADP-preferring (ALDH3A1); EC 1.2.1.5; in Cytoplasm
6. tRNA(His) [Cytoplasm] + Adenosine triphosphate [Mitochondrion] + L-Histidine [Mitochondrion] => Adenosine monophosphate [Cytoplasm] + L-Histidyl-tRNA(His) [Cytoplasm] + Pyrophosphate [Mitochondrion]; catalyst: Probable histidine--tRNA ligase, mitochondrial (HARS2) in Mitochondrion, Histidine--tRNA ligase, cytoplasmic (HARS1) in Cytoplasm; EC 6.1.1.21
7. L-Histidine <=> Ammonia + Urocanic acid; catalyst: Histidine ammonia-lyase (HAL); EC 4.3.1.3; in Cytoplasm
8. S-Adenosylmethionine + L-Histidine => S-Adenosylhomocysteine + 3-Methylhistidine; catalyst: Protein arginine N-methyltransferase 3 (PRMT3); EC 2.1.1.-; in Cytoplasm
9. Carnosine + Water => β-Alanine + L-Histidine; catalyst: Beta-Ala-His dipeptidase (CNDP1); EC 3.4.13.20; in Cytoplasm
10. Adenosine triphosphate + β-Alanine + L-Histidine => Carnosine + Adenosine diphosphate + Phosphate; catalyst: Carnosine synthase 1 (CARNS1); EC 6.3.2.11; in Cytoplasm
11. Carnosine + S-Adenosylmethionine => S-Adenosylhomocysteine + Anserine; catalyst: Carnosine N-methyltransferase (CARNMT1); in Cytosol
12. Anserine + Water => 1-Methylhistidine + β-Alanine; catalyst: cytosolic non-specific dipeptidase (CNDP2); EC 3.4.13.18; in Cytosol
13. 1-Methylhistidine + Adenosine triphosphate + β-Alanine => Phosphate + Adenosine diphosphate + Anserine; catalyst: Carnosine synthase 1 (CARNS1); in Cytosol
14. L-Histidine => Carbon dioxide + Histamine; catalyst: Histidine decarboxylase (HDC); EC 4.1.1.22; in Cytoplasm
15. Oxygen + Histamine + Water => Ammonia + Hydrogen peroxide + Imidazole-4-acetaldehyde; catalyst: Amiloride-sensitive amine oxidase [copper-containing] (AOC1); EC 1.4.3.22; in Cytosol
16. Imidazole-4-acetaldehyde + Water + NAD => Hydrogen Ion + NADH + Imidazoleacetic acid; catalyst: Aldehyde dehydrogenase, mitochondrial (ALDH2); EC 1.2.1.3; in Cytoplasm
17. Histamine + S-Adenosylmethionine => S-Adenosylhomocysteine + 1-Methylhistamine; catalyst: Histamine N-methyltransferase (HNMT); EC 2.1.1.8; in Cytoplasm

## Linked pathways
Glutamate Metabolism (SMP0000072) via L-Glutamic acid

## Proteins
Amiloride-sensitive amine oxidase [copper-containing] (AOC1, P19801); Aldehyde dehydrogenase, mitochondrial (ALDH2, P05091); Aldehyde dehydrogenase, dimeric NADP-preferring (ALDH3A1, P30838); Amine oxidase [flavin-containing] A (MAOA, P21397); Carnosine synthase 1 (CARNS1, A5YM72); Carnosine N-methyltransferase (CARNMT1, Q8N4J0); cytosolic non-specific dipeptidase (CNDP2, Q96KP4); Protein arginine N-methyltransferase 3 (PRMT3, O60678); Beta-Ala-His dipeptidase (CNDP1, Q96KN2); Histidine ammonia-lyase (HAL, P42357); Histamine N-methyltransferase (HNMT, P50135); Formimidoyltransferase-cyclodeaminase (FTCD, O95954); Histidine decarboxylase (HDC, P19113); Probable histidine--tRNA ligase, mitochondrial (HARS2, P49590); Urocanate hydratase (UROC1, Q96N76); Histidine--tRNA ligase, cytoplasmic (HARS1, P12081); Probable imidazolonepropionase (AMDHD1, Q96NU7)

## Metabolites
1-Methylhistamine; 1-Methylhistidine; 3-Methylhistidine; 4-Imidazolone-5-propionic acid; 5-Formiminotetrahydrofolic acid; Adenosine diphosphate; Adenosine monophosphate; Adenosine triphosphate; Ammonia; Anserine; Carbon dioxide; Carnosine; Formiminoglutamic acid; Histamine; Hydrogen Ion; Hydrogen peroxide; Imidazole-4-acetaldehyde; Imidazoleacetic acid; L-Glutamic acid; L-Histidine; Methylimidazole acetaldehyde; Methylimidazoleacetic acid; NAD; NADH; NADP; NADPH; Oxygen; Phosphate; Pyrophosphate; S-Adenosylhomocysteine; S-Adenosylmethionine; Tetrahydrofolic acid; Urocanic acid; Water; β-Alanine

## References
PMID 16046297, PMID 12975309, PMID 16177791, PMID 10718198, PMID 14702039

Pathway: Histidine Metabolism (SMP0000044, PW000043)